MNXR121455: (methylsulfanyl)alkanaldoxime N-monooxygenase

Reaction: (Z)-1-(glutathion-S-yl)-N-hydroxy-omega-(methylsulfanyl)octan-1-imine + an oxidized flavin + 2 H2O = (E)-8-(methylsulfanyl)octanal oxime + glutathione + a reduced flavin + O2
Not balanced or not checked.
Compounds:
- (Z)-1-(glutathion-S-yl)-N-hydroxy-omega-(methylsulfanyl)octan-1-imine (MNXM10456; metacycM:CPD-12402), C19H33N4O7S2, charge -1, SMILES CSCCCCCCC/C(=N/O)SC[C@H](NC(=O)CC[C@H]([NH3+])C(=O)[O-])C(=O)NCC(=O)[O-]
- an oxidized flavin (MNXM729100; chebi:60531), C12H8N4O2*, charge -1, SMILES [*]N1C2=CC(C)=C(C)C=C2N=C2C(=O)[N-]C(=O)N=C21
- H2O (WATER; mnx:WATER), H2O, charge 0, SMILES [H]O[H]
- (E)-8-(methylsulfanyl)octanal oxime (MNXM3521; chebi:134684), C9H19NOS, charge 0, SMILES CSCCCCCCC/C=N/O
- glutathione (MNXM490899; chebi:57925), C10H16N3O6S, charge -1, SMILES [NH3+][C@@H](CCC(=O)N[C@@H](CS)C(=O)NCC(=O)[O-])C(=O)[O-]
- a reduced flavin (MNXM728238; chebi:62787), C12H11N4O2*, charge 0, SMILES [*]N1C2=CC(C)=C(C)C=C2NC2=C1NC(=O)NC2=O
- O2 (MNXM735438; chebi:15379), O2, charge 0, SMILES O=O
EC numbers: 1.14.14.43 ((methylsulfanyl)alkanaldoxime N-monooxygenase)

The same reaction in each source database:
- MetaCyc RXN-18163: (E)-8-(methylsulfanyl)octanal oxime + dioxygen + a reduced [NADPH-hemoprotein reductase] + glutathione => (Z)-1-(glutathion-S-yl)-N-hydroxy-omega-(methylsulfanyl)octan-1-imine + 2 H2O + an oxidized [NADPH-hemoprotein reductase]
